MNXR187936: reaction in the MetaNetX namespace

Reaction: an (11E)-Delta(11)-fatty acyl-CoA (MNXM148882) + 2 FERRICYTOCHROME-B5 (MNXM726595) + 2 H2O (WATER) = ACYL-COA (MNXM491059) + 2 FERROCYTOCHROME-B5 (MNXM726613) + O2 (MNXM735438)
Not balanced or not checked.
Compounds:
- an (11E)-Delta(11)-fatty acyl-CoA (MNXM148882; chebi:84949), C33H51N7O17P3S*, charge -4, SMILES [*]/C=C/CCCCCCCCCC(=O)SCCNC(=O)CCNC(=O)[C@H](O)C(C)(C)COP(=O)([O-])OP(=O)([O-])OC[C@H]1O[C@@H](N2C=NC3=C2N=CN=C3N)[C@H](O)[C@@H]1OP(=O)([O-])[O-]
- FERRICYTOCHROME-B5 (MNXM726595; seedM:cpd27029), C34H30FeN4O4*, charge -1, SMILES [*][Fe-]123N4C5=CC6=C(C=C)C(C)=C(C=C7C(C)=C(CCC(=O)[O-])C(=[N+]71)[CH+]C1=C(CCC(=O)[O-])C(C)=C(C=C4C(C=C)=C5C)N12)N63
- H2O (WATER; mnx:WATER), H2O, charge 0, SMILES [H]O[H]
- ACYL-COA (MNXM491059; seedM:cpd22234), C22H31N7O17P3S*, charge -4, SMILES [*]C(=O)SCCNC(=O)CCNC(=O)[C@H](O)C(C)(C)COP(=O)([O-])OP(=O)([O-])OC[C@H]1O[C@@H](N2C=NC3=C(N)N=CN=C32)[C@H](O)[C@@H]1OP(=O)([O-])[O-]
- FERROCYTOCHROME-B5 (MNXM726613; seedM:cpd27031), C34H30FeN4O4*, charge -2, SMILES [*][Fe-2]123N4C5=CC6=C(C=C)C(C)=C(C=C7C(C)=C(CCC(=O)[O-])C(=[N+]71)[CH+]C1=C(CCC(=O)[O-])C(C)=C(C=C4C(C=C)=C5C)N12)N63
- O2 (MNXM735438; chebi:15379), O2, charge 0, SMILES O=O

The same reaction in each source database:
- ModelSEED rxn48331: O2 + 2 H+ + ACYL-COA + 2 FERROCYTOCHROME-B5 = 2 H2O + Delta-11-acyl-CoAs + 2 FERRICYTOCHROME-B5
